# Sound_vibration
Type: stimulus
Organism: Homo sapiens
Identifier: SIGNOR-ST27

Targets:
1. Sound_vibration (stimulus) up-regulates TIP-LINK complex (complex) (indirect). PMID 23217710